Organism: not recorded
EC: 2.4.1.283

Reactions catalysed
Uridine diphosphate glucose + 2-Deoxystreptamine <=> Uridine 5'-diphosphate + 2'-Deamino-2'-hydroxyparomamine
2-Deoxystreptamine + Uridine diphosphate-N-acetylglucosamine <=> Uridine 5'-diphosphate + 2'-N-Acetylparomamine

Enzyme or complex: 2-deoxystreptamine N-acetyl-D-glucosaminyltransferase (neoD, UniProt A0A1D8G9W3)